15 reactions in ModelSEED biochemistry, ordered through shared intermediates.

1. rxn25180 | RXN-8833.c | NADPH + H+ + 4-Chloronitrobenzene => H2O + NADP + 1-chloro-4-nitrosobenzene
2. rxn25181 | RXN-8834.c | NADPH + H+ + 1-chloro-4-nitrosobenzene <=> NADP + 1-chloro-4-hydroxylaminobenzene
3. rxn25182 | RXN-8835.c | 1-chloro-4-hydroxylaminobenzene <=> 2-amino-5-chlorophenol | EC 5.4.4.1
4. rxn25183 | RXN-8836.c | O2 + 2-amino-5-chlorophenol => 2-amino-5-chloromuconate semialdehyde | EC 1.13.11.76
5. rxn25184 | RXN-8837.c | H2O + NAD + 2-amino-5-chloromuconate semialdehyde => NADH + 2 H+ + 2-amino-5-chloromuconate | dG'0 -8.5 +/- 0.4 kcal/mol (eQuilibrator)
6. rxn25185 | RXN-8838.c | H2O + 2-amino-5-chloromuconate <=> NH3 + 2-hydroxy-5-chloromuconate | dG'0 -2.7 +/- 0.6 kcal/mol (eQuilibrator)
7. rxn20887 | RXN-10245.c | 2-hydroxy-5-chloromuconate <=> 2-oxopent-5-chloro-3-enoate
8. rxn20888 | 2-oxopent-5-chloro-3-enoate decarboxylase | H+ + 2-oxopent-5-chloro-3-enoate => CO2 + 2-oxo-5-chloro-4-pentenoate
9. rxn20891 | 2-oxo-5-chloro-4-pentenoate hydratase | H2O + 2-oxo-5-chloro-4-pentenoate <=> 5-chloro-4-hydroxy-2-oxopentanoate | dG'0 -0.6 +/- 0.4 kcal/mol (eQuilibrator)
10. rxn46158 | unnamed reaction | 5-chloro-4-hydroxy-2-oxopentanoate <=> H2O + (3E)-5-chloro-2-oxopent-3-enoate | EC 4.2.1.80; dG'0 0.6 +/- 0.4 kcal/mol (eQuilibrator)
11. rxn40552 | unnamed reaction | O2 + 2-amino-5-chlorophenol => (2Z,4Z)-2-amino-5-chloro-6-oxohexa-2,4-dienoate | EC 1.13.11.76
12. rxn42792 | unnamed reaction | H2O + NAD + (2Z,4Z)-2-amino-5-chloro-6-oxohexa-2,4-dienoate => NADH + 2 H+ + (2Z,4Z)-2-amino-5-chlorohexa-2,4-dienedioate | EC 1.2.1.32; dG'0 -8.5 +/- 0.4 kcal/mol (eQuilibrator)
13. rxn45237 | unnamed reaction | H2O + (2Z,4Z)-2-amino-5-chlorohexa-2,4-dienedioate <=> NH3 + (2Z,4Z)-2-chloro-5-hydroxyhexa-2,4-dienedioate | dG'0 -2.7 +/- 0.6 kcal/mol (eQuilibrator)
14. rxn48260 | unnamed reaction | (2Z,4Z)-2-chloro-5-hydroxyhexa-2,4-dienedioate <=> (3E)-2-chloro-5-oxohex-3-enedioate
15. rxn46512 | unnamed reaction | H+ + (3E)-2-chloro-5-oxohex-3-enedioate => CO2 + (3E)-5-chloro-2-oxopent-3-enoate

These steps belong to the MetaCyc pathway 4-chloronitrobenzene degradation.
Classes: Nitrobenzene Degradation; Nitroaromatic Compound Degradation; Aromatic Compound Degradation; Degradation/Utilization/Assimilation